Relations of Homo sapiens ST7 in Comparative Toxicogenomics Database, through Pathway Commons
Pathway Commons computed the links between genes from records about chemicals. Many just mean that two genes share a chemical or a treatment in the cited papers.

ST7 has its expression controlled by NOG [PMID 27188386].
ST7 is affected by (-)-epigallocatechin 3-gallate [PMID 35701726]; 17beta-estradiol [PMID 17404688]; 2-methylcholine [PMID 21179406]; CGP 52608 [PMID 28238834]; acrolein [PMID 32699268]; aflatoxin B1 [PMID 19770486, 21641981, 27153756]; all-trans-retinoic acid [PMID 21934132]; alpha-pinene [PMID 32699268]; aristolochic acid A [PMID 33212167]; benzo[a]pyrene [PMID 19770486, 20064835, 20106945, 21632981, 21715664]; bisphenol A [PMID 31601247]; calcitriol [PMID 21592394]; cisplatin [PMID 19561079]; copper(II) sulfate [PMID 19549813]; dorsomorphin [PMID 27188386]; doxorubicin [PMID 29803840]; ethyl methanesulfonate [PMID 23649840]; ozone [PMID 32699268]; paracetamol [PMID 26690555]; phenylmercury acetate [PMID 26272509, 27188386]; picoxystrobin [PMID 33512557]; progesterone [PMID 17404688]; tert-butyl hydroperoxide [PMID 15336504]; testosterone [PMID 21592394, 33359661]; testosterone enanthate [PMID 17440010].
ST7 is affected by trichostatin A [PMID 28542535]; tris(2-butoxyethyl) phosphate [PMID 29024780]; valproic acid [PMID 15901671, 24383497, 25979313, 29154799]; volatile organic compound [PMID 32699268].
ST7 is in a complex with RORA.